Pathway: L-lysine biosynthesis via DAP pathway
Organism: Prochlorococcus marinus (strain NATL2A)

Class: Amino-acid biosynthesis

Sub-pathway: (S)-tetrahydrodipicolinate from L-aspartate
Step 3 of 4: 4-hydroxy-tetrahydrodipicolinate synthase, gene dapA (PMN2A_1251), UniProt Q46ID7, EC 4.3.3.7
  L-aspartate 4-semialdehyde + pyruvate = (2S,4S)-4-hydroxy-2,3,4,5-tetrahydrodipicolinate + H2O + H(+) [RHEA:34171]
  Location: Cytoplasm
  Evidence for the pathway: by sequence model
Step 4 of 4: 4-hydroxy-tetrahydrodipicolinate reductase, gene dapB (PMN2A_0379), UniProt Q46KV7, EC 1.17.1.8
  (S)-2,3,4,5-tetrahydrodipicolinate + NAD(+) + H2O = (2S,4S)-4-hydroxy-2,3,4,5-tetrahydrodipicolinate + NADH + H(+) [RHEA:35323]
  (S)-2,3,4,5-tetrahydrodipicolinate + NADP(+) + H2O = (2S,4S)-4-hydroxy-2,3,4,5-tetrahydrodipicolinate + NADPH + H(+) [RHEA:35331]
  Location: Cytoplasm
  Evidence for the pathway: by sequence model

Sub-pathway: LL-2,6-diaminopimelate from (S)-tetrahydrodipicolinate (aminotransferase route)
Step 1 of 1: LL-diaminopimelate aminotransferase, gene dapL (PMN2A_1066), UniProt Q46IX2, EC 2.6.1.83
  (2S,6S)-2,6-diaminopimelate + 2-oxoglutarate = (S)-2,3,4,5-tetrahydrodipicolinate + L-glutamate + H2O + H(+) [RHEA:23988]
  Cofactors: pyridoxal 5'-phosphate
  Evidence for the pathway: by sequence model

Sub-pathway: DL-2,6-diaminopimelate from LL-2,6-diaminopimelate
Step 1 of 1: Diaminopimelate epimerase, gene dapF (PMN2A_0322), UniProt Q46L14, EC 5.1.1.7
  (2S,6S)-2,6-diaminopimelate = meso-2,6-diaminopimelate [RHEA:15393]
  Location: Cytoplasm
  Function: Catalyzes the stereoinversion of LL-2,6-diaminopimelate (L,L-DAP) to meso-diaminopimelate (meso-DAP), a precursor of L-lysine and an essential component of the bacterial peptidoglycan.
  Evidence for the pathway: by sequence model
